MNXR163920: reaction in the MetaNetX namespace

Reaction: 71-dihydroxychlorophyllide a = chlorophyllide b + H2O
Mass and charge balanced.
Compounds:
- 71-dihydroxychlorophyllide a (MNXM1096775; metacycM:CPD-19759), C35H32MgN4O7, charge -2, SMILES C=CC1=C2C=C3C(C(O)O)=C(CC)C4=N3~[Mg]35N2C(=C1C)C=C1[C@@H](C)[C@H](CCC(=O)[O-])C(=N1~3)C1=C2C(=C(C)C(=C4)N25)C(=O)[C-]1C(=O)OC
- chlorophyllide b (MNXM741349; metacycM:CPD-7014), C35H30MgN4O6, charge -2, SMILES C=CC1=C2C=C3C(C=O)=C(CC)C4=N3~[Mg]35N2C(=C1C)C=C1[C@@H](C)[C@H](CCC(=O)[O-])C(=N1~3)C1=C2C(=C(C)C(=C4)N25)C(=O)[C-]1C(=O)OC
- H2O (WATER; mnx:WATER), H2O, charge 0, SMILES [H]O[H]

The same reaction in each source database:
- MetaCyc RXN-18400: 71-dihydroxychlorophyllide a => chlorophyllide b + H2O
